Possible Homo sapiens genes, matched automatically to the figure's text: IRF3, TBK1, CGAS
Possible Mus musculus genes, matched automatically to the figure's text: oh, Irf3, Tbk1, Cgas

Caption: The Cyclic GMP-AMP Synthase-Stimulator of Interferon Genes (cGAS/STING) Pathway Plays a Critical Role in Antitumor Immunity. Following DNA damaging events, DNA fragments enter the cytoplasm of cancer cells. This cytosolic DNA is then recognized by the cytoplasmic sensor cGAS, which can then produce cyclic GMP-AMP (cGAMP). Consequently, cGAMP promotes the recruitment of STING molecules in the endoplasmic reticulum, which leads to TANK-binding kinase 1 (TBK1) phosphorylating interferon regulatory factor 3 (IRF3), and nuclear factor-κB (NF- κB). IRF3 and NF- κB then translocate to the nucleus to promote transcription of type I interferons, which can lead to an antitumor response via the promotion of T cell infiltration into the tumor microenvironment.
Paper: Updates in combined approaches of radiotherapy and immune checkpoint inhibitors for the treatment of breast cancer. Kassidy M. Jungles, et al. Front Oncol. 2022;12:1022542. PMC9643771, F1
Pathway figure: Updates in combined approaches of radiotherapy and immune checkpoint inhibitors for the treatment of breast cancer
